AGAP11 (Homo sapiens): relations recorded in Comparative Toxicogenomics Database

AGAP11 is affected by N(alpha)-methyl-L-tryptophan [PMID 31054353]; aflatoxin B1 [PMID 27153756]; benzo[a]pyrene [PMID 27901495]; bisphenol A [PMID 31715268]; nickel atom [PMID 24768652, 25583101].